Pathway figure: Clinical implications of miRNAs in the pathogenesis, diagnosis and therapy of pancreatic cancer
Paper: Clinical implications of miRNAs in the pathogenesis, diagnosis and therapy of pancreatic cancer. Satyanarayana Rachagani, et al. Adv Drug Deliv Rev. ;81:16-33. PMC4465296, F3
Possible Homo sapiens genes, matched automatically to the figure's text: SHH, TGFBR1, TGFBR2

Caption: (A) Binding of TGF-β to its cognate receptor leads to phosphorylation and therefore activation of SMAD signaling. (1) Phosphorylated SMADs (SMAD2 and SMAD3) form a complex with co-mediator SMAD4 and translocates to the nucleus for active transcription of the target genes. (2) Many of the miRNAs are involved in the positive and negative regulation of TGF-β/SMAD signaling cascade. miRNA130a/301a/454 abrogate TGF-β/SMAD mediated signaling by blocking SMAD4 activation. (3) TGF-β/SMAD signaling is also involved in miRNA biogenesis e.g miR-21. (4) Certain other miRNAs like miR-155 and miR-224 can also be influenced by TGF-β/SMAD mediated signaling cascade. (5) Pharmacological inhibition of SMAD4 protein by small molecule inhibitor SB-431542 leads to modulation of miRNAs downstream of TGF-β/SMAD signaling. (B) In the presence of SHH ligand, the PTCH1-SMO association gets remitted, resulting in enhanced downstream transcriptional activation of GLI family of proteins leading to target gene expression. (1) Use of small molecule inhibitor, Vismodegib (GDC-0449) inhibits hedgehog signaling pathway thereby interfering with regulation of miR-200b and let-7c, that are critical regulators of EMT and drug resistance (2) Whereas indirect inhibition of SHH activation by synthetic miRNA (GLI-1-miR-3548) targets GLI family of transcription factors that resulted in inhibition of pancreatic cancer cell division and proliferation. (3) Cyclopamine also appears to interrupt SHH signaling through regulating miRNAs (let7, miR-34, miR-107, miR-125, miR-128, miR-130, miR-132 and miR-141) responsible for stem cell self -renewal process.
